Pathway figure: Protein expression levels of healthy cerebral cortex cells mapped onto the GBM pathway map from the TCGA data set
Paper: Advances in Glioblastoma Multiforme Treatment: New Models for Nanoparticle Therapy. Elif Ozdemir-Kaynak, et al. Front Physiol. 2018;9:170. PMC5868458, F3
Text mining of the figure suggests these Homo sapiens genes: GC, TSC2, INA

Caption: The protein expression levels of healthy cerebral cortex cells mapped onto the GBM pathway map from the TCGA data set. In this diagram, The Human Protein Atlas database was used to obtain protein expression levels of healthy cerebral cortex cells. Special shapes used in the map represent different types of molecules which are given in the legend of the figure as protein complex, protein family, protein or small molecule. Lines and arrows show the relationship of the molecules. Each protein symbol (circle) is divided into quarters to represent, in a clockwise order: endothelial cells, neuropil, neuronal cells, and glial cells. The corresponding protein expression levels are shown in different colors. Olive for not available, deep sky blue for not detected, green for low expression, medium orchid for medium expression, and deep pink for high expression. The original GBM pathway map in the Cytoscape format was downloaded from (“The Cancer Genomics at cBio—Glioblastoma (TCGA)” n.d.).
